iECH74115_1262: Transport Outer Membrane Porin
Organism: Escherichia coli O157:H7 str. EC4115
18 reactions and 3 genes.

reaction | equation | compartment | EC | gene rule | PMID
Salmochelin SX via diffusion extracellular to periplasm | Salmochelin-SX [extracellular space] ⇌ Salmochelin-SX [periplasm] | several | - | phoE [ECH74115_0286] or ompC [ECH74115_3353] | -
Deoxyribose transport via diffusion extracellular to periplasm | Deoxyribose [extracellular space] ⇌ Deoxyribose [periplasm] | several | - | phoE [ECH74115_0286] or ompC [ECH74115_3353] | -
3 Phospho D glycerate transport via diffusion extracellular to periplasm | 3-Phospho-D-glycerate [extracellular space] ⇌ 3-Phospho-D-glycerate [periplasm] | several | - | phoE [ECH74115_0286] or ompC [ECH74115_3353] | -
Citrate transport via diffusion extracellular to periplasm | Isocitrate [extracellular space] ⇌ Isocitrate [periplasm] | several | - | phoE [ECH74115_0286] or ompC [ECH74115_3353] | -
L cystine transport via diffusion extracellular to periplasm | L Cystine [extracellular space] ⇌ L Cystine [periplasm] | several | - | phoE [ECH74115_0286] or ompC [ECH74115_3353] | -
Oxaloacetate transport via diffusion extracellular to periplasm | Oxaloacetate [extracellular space] ⇌ Oxaloacetate [periplasm] | several | 5.3.2.2 | phoE [ECH74115_0286] or ompC [ECH74115_3353] | -
Tetrathionate transport via diffusion extracellular to periplasm | Tetrathionate [extracellular space] ⇌ Tetrathionate [periplasm] | several | - | phoE [ECH74115_0286] or ompC [ECH74115_3353] | -
D Tagatose transport via diffusion extracellular to periplasm | D-Tagatose [extracellular space] ⇌ D-Tagatose [periplasm] | several | - | phoE [ECH74115_0286] or ompC [ECH74115_3353] | -
Cisaconitat transport via diffusion extracellular to periplasm | Cis-Aconitate [extracellular space] ⇌ Cis-Aconitate [periplasm] | several | - | phoE [ECH74115_0286] or ompC [ECH74115_3353] | -
Aminoimidazole riboside transport via diffusion extracellular to periplasm | Aminoimidazole-riboside [extracellular space] ⇌ Aminoimidazole-riboside [periplasm] | several | - | phoE [ECH74115_0286] or ompC [ECH74115_3353] | -
Cellobiose transport transport via diffusion extracellular to periplasm | Cellobiose [extracellular space] ⇌ Cellobiose [periplasm] | several | - | phoE [ECH74115_0286] or ompF [ECH74115_1090] or ompC [ECH74115_3353] | -
AEP transport via diffusion extracellular to periplasm | 2-Aminoethylphosphonate [extracellular space] ⇌ 2-Aminoethylphosphonate [periplasm] | several | - | phoE [ECH74115_0286] or ompC [ECH74115_3353] | -
D Glycerate 2 phosphate transport via diffusion extracellular to periplasm | D-Glycerate 2-phosphate [extracellular space] ⇌ D-Glycerate 2-phosphate [periplasm] | several | - | phoE [ECH74115_0286] or ompC [ECH74115_3353] | -
Formamide transport via diffusion extracellular to periplasm | Formamide [extracellular space] ⇌ Formamide [periplasm] | several | - | phoE [ECH74115_0286] or ompC [ECH74115_3353] | -
Raffinose transport transport via diffusion extracellular to periplasm | Raffinose [extracellular space] ⇌ Raffinose [periplasm] | several | - | phoE [ECH74115_0286] or ompF [ECH74115_1090] or ompC [ECH74115_3353] | -
3 hydroxyphenylacetic acid transport via diffusion extracellular to periplasm | 3 Hydroxyphenylacetic acid [extracellular space] ⇌ 3 Hydroxyphenylacetic acid [periplasm] | several | - | phoE [ECH74115_0286] or ompF [ECH74115_1090] or ompC [ECH74115_3353] | -
D Galactosamine transport transport via diffusion extracellular to periplasm | D Galactosamine [extracellular space] ⇌ D Galactosamine [periplasm] | several | - | phoE [ECH74115_0286] or ompF [ECH74115_1090] or ompC [ECH74115_3353] | -
Salicin transport transport via diffusion extracellular to periplasm | Salicin [extracellular space] ⇌ Salicin [periplasm] | several | - | phoE [ECH74115_0286] or ompF [ECH74115_1090] or ompC [ECH74115_3353] | -